SynGO synapse annotation of HTT
Organism: Homo sapiens
Type: Gene Ontology causal activity model
Rationale: Authors performed immunogold EM in synaptosomal fractions from human cortex and detected huntingtin within the postsynaptic cytoplasm. 13/6/2017 Pim - LIteral: "Immunogold labeling of a synaptosome fraction from the human cortex demonstrates the presence of gold particles around vesicles (arrows) in a presynaptic profile and within the **matrix of the cytoplasm (small arrows) postsynaptically**.". Experimental description: From M&M: Human brain tissue from three normal control cases was obtained from the Brain Tissue Resource Center at McLean Hospital, Belmont, MA. Antibody production: A peptide containing residues 1-t7 of huntingtin was synthesized to greater than 95% purity on a multiple peptide synthesizer (Symphony, Rainin). Amino acid analysis was performed by high pressure liquid chromatography to verify the sequence. A tyrosine residue was added to the C-terminusof residue 17; White New Zealand Rabbits (n = 3) were injected with a 1:1 ratio of Freund's complete adjuvant for the first injection and incomplete adjuvant for subsequent boosts at 4-6 week intervals.
Gene products: HTT

Annotated activities:
1. activity of HTT [electron microscopy, immunodetection assay: PMID 7748555]
   occurs in: postsynaptic cytosol (part of cerebral cortex) [PMID 7748555]